Organism: Homo sapiens
Source: PhosphoSitePlus regulatory sites

Modified sites with a known effect (1):
- K84 sumoylation: VEKLREVkLSPEGQK | function: intracellular localization | PMID 30456314

Protein: TRIM5 (tripartite motif containing 5)
Protein type: EC 6.3.2.-; EC 6.3.2.19; Ligase; UBIQUITIN LIGASE; Ubiquitin conjugating system; Ubiquitin ligase
UniProt: Q9C035
